Schematic representation depicting the influence of female sex hormones in the activation and subsequent function of regulatory B cells (Bregs)
The Role of Pregnancy-Associated Hormones in the Development and Function of Regulatory B Cells. Damián Muzzio, et al. Front Endocrinol (Lausanne). 2014;5:39. PMC3978254, Figure 1

Schematic representation depicting the influence of female sex hormones in the activation and subsequent function of regulatory B cells (Bregs). (A) Estradiol (E2), acting through estradiol receptor alpha (ERα), induces the proliferation as well as the production of IL-10 by regulatory B cells (Breg). In addition, E2 mediates the control of T cells’ activation by B cells throughout a mechanism involving PDL1/PD1 pathway. (B) Human chorionic gonadotropin (hCG) was proposed to induce proliferation of regulatory B cells. Besides, this hormone induces the production of IL-10 by B cells that in turn inhibit the production of TNFα by T cells. (C) Progesterone (P4) induces the production of the potent anti-inflammatory and Breg hallmark cytokine IL-10 by B cells.
